# calcium voltage-gated channel subunit alpha

Organism: Homo sapiens

## Subunits
Voltage-dependent P/Q-type calcium channel subunit alpha-1A (CACNA1A, UniProt O00555). Voltage-sensitive calcium channels (VSCC) mediate the entry of calcium ions into excitable cells and are also involved in a variety of calcium-dependent processes, including muscle contraction, hormone or neurotransmitter release, gene expression, cell motility, cell division and cell death. The isoform alpha-1A gives rise to P and/or Q-type calcium currents. P/Q-type calcium channels belong to the 'high-voltage activated' (HVA) group and are blocked by the funnel toxin (Ftx) and by the omega-agatoxin- IVA (omega-Aga-IVA). They are however insensitive to dihydropyridines (DHP), and omega-conotoxin-GVIA (omega-CTx-GVIA)
Voltage-dependent N-type calcium channel subunit alpha-1B (CACNA1B, UniProt Q00975). Voltage-sensitive calcium channels (VSCC) mediate the entry of calcium ions into excitable cells and are also involved in a variety of calcium-dependent processes, including muscle contraction, hormone or neurotransmitter release, gene expression, cell motility, cell division and cell death. The isoform alpha-1B gives rise to N-type calcium currents. N-type calcium channels belong to the 'high-voltage activated' (HVA) group and are blocked by omega-conotoxin-GVIA (omega-CTx-GVIA) and by omega-agatoxin- IIIA (omega-Aga-IIIA). They are however insensitive to dihydropyridines (DHP), and omega-agatoxin-IVA (omega-Aga-IVA). Calcium channels containing alpha-1B subunit may play a role in directed migration of immature neurons

## Transport
Calcium: Neuron <= Cytoplasm (Diffusion); transporter in Neuron

## Regulation
Guanine nucleotide-binding protein subunit beta-5 inhibits (-) calcium voltage-gated channel subunit alpha